Caption: Model of food intake and body weight regulation in KOR-KO mice. KOR signaling pathway is permissive to fat storage when a calorically dense, high-fat diet is consumed. It is likely that changes in energy expenditure and fatty acid metabolism in KOR-KO mice are mediated by the CNS since KOR was absent from key peripheral tissues, including the liver, skeletal muscle, and white adipose tissue. Documented changes in the dopamine signaling pathway in KOR-KO mice provide a potential common mechanism by which dietary intake, locomotor activity, and energy expenditure may be simultaneously altered. Loss of KORs in the adrenal glands may contribute to the compensatory up-regulation of lipogenic genes observed in KOR-deficient mice.
Paper: κ-Opioid receptors control the metabolic response to a high-energy diet in mice. Traci A. Czyzyk, et al. FASEB J. 2010 Apr;24(4):1151-1159. PMC2845433, F5
Pathway figure: Model of food intake and body weight regulation in KOR-KO mice
